L-homocysteine biosynthesis in Pyrococcus abyssi (strain GE5 / Orsay)

Class: Amino-acid biosynthesis

Sub-pathway: L-homocysteine from S-adenosyl-L-homocysteine
Step 1 of 1: Adenosylhomocysteinase, gene ahcY (PYRAB15020), UniProt Q9UYK5, EC 3.13.2.1
  S-adenosyl-L-homocysteine + H2O = L-homocysteine + adenosine [RHEA:21708]
  Cofactors: NAD(+)
  Location: Cytoplasm
  Function: May play a key role in the regulation of the intracellular concentration of adenosylhomocysteine.
  Evidence for the pathway: by sequence model
